Esp16 (MGI:MGI:3782529)
GO-CAM causal activity model. Organism: Mus musculus.

Annotated activities:
- Esp16 has no recorded biological process [no data found: GO_REF:0000015]
- Esp16 has pheromone activity; occurs in vomeronasal sensory neuron [direct assay: PMID 17935991]
- Esp16 has pheromone activity [sequence alignment: PMID 17935991]
Other statements:
- Esp16 (located in extracellular region (adjacent to vomeronasal sensory neuron)) [direct assay: PMID 17935991]
- Esp16 (located in extracellular region) [sequence similarity: PMID 24089208]